Oxidized [2Fe-2S] ferredoxin
KEGG compound C22151

Reactions
* 2 Reduced [2Fe-2S] ferredoxin + NAD+ + H+ <=> 2 Oxidized [2Fe-2S] ferredoxin + NADH (R05875, EC 1.18.1.3, 1.18.1.7)
* [Protein]-N6-(octanoyl)-L-lysine + [Fe-S] cluster scaffold protein carrying a [4Fe-4S]2+ cluster + 2 S-Adenosyl-L-methionine + 2 Reduced [2Fe-2S] ferredoxin + 8 H+ <=> [Protein]-N6-[(R)-dihydrolipoyl]-L-lysine + [Fe-S] cluster scaffold protein + 2 Hydrogen sulfide + 4 Fe2+ + 2 L-Methionine + 2 5'-Deoxyadenosine + 2 Oxidized [2Fe-2S] ferredoxin (R07767, EC 2.8.1.8)
* 4-Hydroxy-3-polyprenylbenzoate + 2 Reduced [2Fe-2S] ferredoxin + Oxygen + 2 H+ <=> 3,4-Dihydroxy-5-polyprenylbenzoate + 2 Oxidized [2Fe-2S] ferredoxin + H2O (R08770, EC 1.14.15.45, 1.14.13.-)
* (+)-epi-Isozizaene + 2 Reduced [2Fe-2S] ferredoxin + 2 H+ + Oxygen <=> (5S)-Albaflavenol + 2 Oxidized [2Fe-2S] ferredoxin + H2O (R08851, EC 1.14.15.39, 1.14.13.106)
* (5S)-Albaflavenol + 2 Reduced [2Fe-2S] ferredoxin + 2 H+ + Oxygen <=> Albaflavenone + 2 Oxidized [2Fe-2S] ferredoxin + 2 H2O (R08852, EC 1.14.15.39, 1.14.13.106)
* (+)-epi-Isozizaene + 2 Reduced [2Fe-2S] ferredoxin + 2 H+ + Oxygen <=> (5R)-Albaflavenol + 2 Oxidized [2Fe-2S] ferredoxin + H2O (R08853, EC 1.14.15.39, 1.14.13.106)
* (5R)-Albaflavenol + 2 Reduced [2Fe-2S] ferredoxin + 2 H+ + Oxygen <=> Albaflavenone + 2 Oxidized [2Fe-2S] ferredoxin + 2 H2O (R08854, EC 1.14.15.39, 1.14.13.106)
* Progesterone + 2 Reduced [2Fe-2S] ferredoxin + Oxygen <=> 15beta-Hydroxyprogesterone + 2 Oxidized [2Fe-2S] ferredoxin + H2O (R09587, EC 1.14.15.8)
* (+)-epi-Isozizaene + 4 Reduced [2Fe-2S] ferredoxin + 4 H+ + 2 Oxygen <=> Albaflavenone + 4 Oxidized [2Fe-2S] ferredoxin + 3 H2O (R10072, EC 1.14.15.39, 1.14.13.106)
* Cholest-4-en-3-one + 2 Reduced [2Fe-2S] ferredoxin + Oxygen <=> (25R)-26-Hydroxycholest-4-en-3-one + 2 Oxidized [2Fe-2S] ferredoxin + H2O (R11358, EC 1.14.15.28)
* (25R)-26-Hydroxycholest-4-en-3-one + 2 Reduced [2Fe-2S] ferredoxin + Oxygen <=> (25R)-26-Oxocholest-4-en-3-one + 2 Oxidized [2Fe-2S] ferredoxin + 2 H2O (R11359, EC 1.14.15.28)
* (25R)-26-Oxocholest-4-en-3-one + 2 Reduced [2Fe-2S] ferredoxin + Oxygen <=> (25R)-3-Oxocholest-4-en-26-oate + 2 Oxidized [2Fe-2S] ferredoxin + H2O (R11360, EC 1.14.15.28)
* Cholest-4-en-3-one + 6 Reduced [2Fe-2S] ferredoxin + 3 Oxygen <=> (25R)-3-Oxocholest-4-en-26-oate + 6 Oxidized [2Fe-2S] ferredoxin + 4 H2O (R11361, EC 1.14.15.28)
* 2 Reduced [2Fe-2S] ferredoxin + NADP+ + H+ <=> 2 Oxidized [2Fe-2S] ferredoxin + NADPH (R12422, EC 1.18.1.7)
* [Lipoyl-carrier protein E2]-N6-octanoyl-L-lysine + [Fe-S] cluster scaffold protein carrying a [4Fe-4S]2+ cluster + 2 S-Adenosyl-L-methionine + 2 Reduced [2Fe-2S] ferredoxin + 8 H+ <=> Enzyme N6-(dihydrolipoyl)lysine + [Fe-S] cluster scaffold protein + 2 Hydrogen sulfide + 4 Fe2+ + 2 L-Methionine + 2 5'-Deoxyadenosine + 2 Oxidized [2Fe-2S] ferredoxin (R12423, EC 2.8.1.8)
* [Glycine cleavage system H]-N6-octanoyl-L-lysine + [Fe-S] cluster scaffold protein carrying a [4Fe-4S]2+ cluster + 2 S-Adenosyl-L-methionine + 2 Reduced [2Fe-2S] ferredoxin + 8 H+ <=> Dihydrolipoylprotein + [Fe-S] cluster scaffold protein + 2 Hydrogen sulfide + 4 Fe2+ + 2 L-Methionine + 2 5'-Deoxyadenosine + 2 Oxidized [2Fe-2S] ferredoxin (R12424, EC 2.8.1.8)
* 2-Polyprenyl-6-methoxyphenol + 2 Reduced [2Fe-2S] ferredoxin + Oxygen + 2 H+ <=> 2-Methoxy-6-all-trans-polyprenyl-1,4-benzoquinol + 2 Oxidized [2Fe-2S] ferredoxin + H2O (R13426, EC 1.14.15.46)

Cross-references
* PubChem: 405226342
